Reaction: unknown isoflavone = dalpatein 7-O-beta-D-apiofuranosyl-(1->6)-beta-D-glucopyranoside
Not balanced or not checked.

The same reaction in each source database:
- ModelSEED: unknown isoflavone = dalpatein 7-O-beta-D-apiofuranosyl-(1->6)-beta-D-glucopyranoside

Names: RXN-9164.c

Source identifiers: ModelSEED rxn25408
MetaNetX MNXR177430
